Compound: Nosiheptide
KEGG compound C12053

Properties
- Formula: C51H43N13O12S6
- Exact mass: 1221.1478
- Mol weight: 1222.357

Comment
- Same as: D02392

Cross-references
- CAS: 56377-79-8
- PubChem: 14208
- ChEBI: 29657
- KNApSAcK: C00000752
- NIKKAJI: J201.472F
